Receptor: PCDHGA10
Organism: Homo sapiens
Protein name: Protocadherin gamma-A10

Ligands in cell-cell communication lists:
1. PCDHGA10 (Protocadherin gamma-A10): listed by CellChatDB v2, ConnectomeDB2025; PCDH signalling; cell-cell contact; inferred from the human pair; PMID 35253643, 32694982, 20679223, 25171406
2. PCDHA10 (Protocadherin alpha-10): listed by NicheNet v2
3. PCDHA2 (Protocadherin alpha-2): listed by NicheNet v2